4 hydroxyphenylacetate catabolism in Salmonella pan-reactome
Subsystem of iYS1720, a genome-scale metabolic model of Salmonella pan-reactome. It holds 8 reactions and 8 genes.

1. 4 hydroxyphenylacetate 3 monooxygenase nadh (4HOXPACMON), EC 1.14.14.9
   4 Hydroxyphenylacetic acid C8H8O3 + H+ + NADH + O2 => 3-4-Dihydroxyphenylacetate + H2O + NAD+  (cytosol)
   Genes: HpaC or HpaB
   Rhea 16683, 16684; KEGG R02698; MetaNetX MNXR137947

2. 3 4 dihydroxyphenylacetate 2 3 dioxygenase (34DHPACDO), EC 1.13.11.15
   3-4-Dihydroxyphenylacetate + O2 => 2-Hydroxy-5-carboxymethylmuconate-Semialdehyde + H+  (cytosol)
   Genes: HpaD
   Rhea 15635, 15633; KEGG R03303; MetaNetX MNXR94835

3. 4 carboxy 2 hydroxymuconate 6 semialdehyde dehydrogenase (CMCMSAD), EC 1.1.1.312, 1.2.1.60
   2-Hydroxy-5-carboxymethylmuconate-Semialdehyde + H2O + NAD+ => 5-Carboxymethyl-2-hydroxymuconate + 2 H+ + NADH  (cytosol)
   Genes: HpaE
   Rhea 15682, 15681; KEGG R04418; MetaNetX MNXR94997

4. 5 carboxymethyl 2 hydroxymuconate delta isomerase (CMHMI), EC 5.3.3.10
   5-Carboxymethyl-2-hydroxymuconate => 5-Carboxy-2-oxohept-3-enedioate  (cytosol)
   Genes: HpaF
   KEGG R04379; MetaNetX MNXR142618

5. 5 carboxy 2 oxohept 3 enedioate decarboxylation (OPTCCL)
   5-Carboxy-2-oxohept-3-enedioate + H+ => 2-Hydroxyhepta-2-4-dienedioate + CO2  (cytosol)
   Genes: HpaG
   MetaNetX MNXR142617

6. 2hh24dd hydratase (2HH24DDH)
   2-Hydroxyhepta-2-4-dienedioate + H2O => 4-Hydroxy-2-ketopimelate  (cytosol)
   Genes: HpaH
   MetaNetX MNXR94799

7. 4h2kpi Lyase (4H2KPILY), EC 4.1.2.52
   4-Hydroxy-2-ketopimelate => Pyruvate + Succinic semialdehyde  (cytosol)
   Genes: HpaI
   Rhea 25788, 25791; KEGG R01645; MetaNetX MNXR95000

8. 4 hydroxyphenylacetate 3 monooxygenase FADH2 (4HOXPACMOF_1), EC 1.14.14.9
   4 Hydroxyphenylacetic acid C8H8O3 + FADH2 + O2 => 3-4-Dihydroxyphenylacetate + FAD + H2O  (cytosol)
   Genes: HpaB
   Rhea 30596, 30595; MetaNetX MNXR137946

Genes: HpaC, HpaB, HpaD, HpaE, HpaF, HpaG, HpaH, HpaI